Reaction: H+ + NADPH + 2 Oxidized ferredoxin III <-> NADP+ + 2 Reduced ferredoxin III (SABIO-RK)

Zea mays: ferredoxin---NADP+ reductase (EC 1.18.1.2), Q41736, FDX3 (P27788). Source: Differential interaction of maize root ferredoxin:NADP(+) oxidoreductase with photosynthetic and non-photosynthetic ferredoxin isoproteins (PMID 10889253).
  NADPH + H+ + Oxidized ferredoxin III => Reduced ferredoxin III + NADP+; tissue root; recombinant; pH 7.5, 25 °C; kcat 380 ± 30 s^-1, concentration(Oxidized ferredoxin III) 4e-07 to 8e-05 M, kcat/Km(Oxidized ferredoxin III) 1.3e+08 ± 3e+06 M^-1 s^-1, Km(Oxidized ferredoxin III) 3e-06 ± 3e-07 M, concentration(unknown compound) 4e-08 M, concentration(NADPH) 5e-05 M
Zea mays: ferredoxin---NADP+ reductase (EC 1.18.1.2), L-FNRI (Q9SLP6), FDX3 (P27788). Source: Differential interaction of maize root ferredoxin:NADP(+) oxidoreductase with photosynthetic and non-photosynthetic ferredoxin isoproteins (PMID 10889253).
  NADPH + H+ + Oxidized ferredoxin III => Reduced ferredoxin III + NADP+; tissue leaf; recombinant; pH 7.5, 25 °C; kcat/Km(Oxidized ferredoxin III) 3.9e+07 ± 3e+06 M^-1 s^-1, concentration(Oxidized ferredoxin III) 4e-07 to 8e-05 M, Km(Oxidized ferredoxin III) 3.4e-06 ± 1e-07 M, concentration(NADPH) 5e-05 M, concentration(unknown compound) 4e-08 M, kcat 130 ± 10 s^-1